MNXR170896: reaction in the MetaNetX namespace

Reaction: a guanosine in RNA + glyoxal = an N(2)-(1-hydroxy-2-oxoethyl)-guanosine in RNA
Not balanced or not checked.

The same reaction in each source database:
- Rhea 57280: a guanosine in RNA + glyoxal = an N(2)-(1-hydroxy-2-oxoethyl)-guanosine in RNA
